Possible Homo sapiens genes, matched automatically to the figure's text: MT-TA, UROS, UROD, CPO, FECH
Possible Mus musculus genes, matched automatically to the figure's text: mt-Ta, Uros, Urod, Fech, Ps, Hc

Caption: Occurrence of plant photodynamic stress. (A) Indirect photodynamic stress occurs through forcing plants to over-accumulate endogenous PS upon tetrapyrrole biosynthetic pathway deregulation by ALA or DPE treatments as well as by transgenesis. Enzymes (capital letters) are shown in red. End products of the pathway are shown in green preceded by multi-arrows. Dashed arrows indicate the generation of endogenous PS (uroporphyrins, coproporphyrins, protoporphyrin IX that can be free-base or Fe/Mg metalated or esterified and protochlorophyllide) with the corresponding structures of the main harmful PS: protoporphyrin IX and protochlorophyllide. The non-plant enzyme ALAS is shown in gray. The first common precursor ALA is shown in blue with its chemical structure. ALAS, 5-aminolevulinic acid synthase; CPO, coproporphyrinogen oxidase; FeCH, Fe-chelatase; GSA, glutamate-1-semialdehyde aminotransferase; GlutTR, glutamyl-tRNA reductase; GluTS, glutamyl t-RNA synthetase; PBGD, porphobilinogen deaminase; MgCH, Mg-chelatase; Mg-protoporphyrin IX ME, Mg-protoporphyrin IX methyl ester; PPO, protoporphyrinogen oxidase; UROD, uroporphyrinogen decarboxylase; UROS, uroporphyrinogen synthase. (B) Direct photodynamic stress is carried out via the use of exogenous PS such as porphyrins, phenothiazinium dyes, coumarins, and furocoumarins leading to ROS generation via two types of photochemical reactions upon irradiation. It was recently investigated for applications in agronomy in the context of APDT and for new herbicide development. *PS, excited PS.
Paper: Plant Photodynamic Stress: What's New?. Mohammad Issawi, et al. Front Plant Sci. 2018;9:681. PMC5974538, F1
Pathway figure: Occurrence of plant photodynamic stress
